Organism: Escherichia coli O157:H7

Sub-pathway: D-glucose from alpha,alpha-trehalose
Step 1 of 1: Cytoplasmic trehalase, gene treF (Z4932), UniProt P62602, EC 3.2.1.28
  alpha,alpha-trehalose + H2O = alpha-D-glucose + beta-D-glucose [RHEA:32675]
  Location: Cytoplasm
  Function: Hydrolyzes trehalose to glucose. Could be involved, in cells returning to low osmolarity conditions, in the utilization of the accumulated cytoplasmic trehalose, which was synthesized in response to high osmolarity.
  Evidence for the pathway: by sequence model

Pathway: trehalose degradation (glycan degradation) in Escherichia coli O157:H7.
